Data on one enzyme class from the literature (BRENDA) (part 4 of 6)

Variants:
- SecY-SecA interactions are studied by an in vivo site-directed cross-linking technique; Escherichia coli [Mori Hiroyuk 2006]
- a collection of 63 monocysteine mutants for the 901-aminoacid-residue SecA protein is generated for topological analysis of the protein; Escherichia coli [Jilaveanu 2007]
- analysis of the function of SecA via mutants and SecA-SecA2-chimeras; Streptococcus gordonii [Bensing 2009]
- analysis of the function of SecA1 and SecA2 via several mutants; Mycolicibacterium smegmatis, Mycobacterium tuberculosis [Rigel 2009]
- analysis of the function of SecA2 via mutants and SecA-SecA2-chimeras; Streptococcus gordonii [Bensing 2009]
- analysis of the function of the two-helix finger of the SecA ATPase via point mutations; Escherichia coli [Erlandson 2008b]
- construction of SecA N-terminal deletion mutants. The first small helix, the linker and part of the second helix (residues 2-22) are dispensable for SecA activity in complementing the growth of a SecA temperature-sensitive mutant. Deletions of N-terminal aminoacyl residues 23-25 result in severe progressive retardation of growth. A decrease of SecA activity caused by N-terminal deletions correlates to the loss of SecA membrane binding, formation of lipid-specific domains and channel activity. The N-terminal aminoacyl residues 23-25 play a critical role for SecA binding to membranes and the N-terminal limit of SecA for activity is at the 25th amino acid; Escherichia coli [Floyd 2014]
- deletion of SecA1 failed, unless a copy of the gene is provided in trans on a plasmid, thus SecA1 belongs to the housekeeping genes; Corynebacterium glutamicum [Caspers 2008]
- deletion of SecA2 failed, unless a copy of the gene is provided in trans on a plasmid, thus SecA2 belongs to the housekeeping genes; Corynebacterium glutamicum [Caspers 2008]
- isoform PTR6 is able to complement transport defects in a yeast ptr2 mutant strain; Oryza sativa [Ouyang 2010]
- knockdown of the ABC transporter enzyme in WM793B cells by shRNA leads to increases the sensitivity of cells to doxorubicin and reduces the cell survival, overview; Homo sapiens [Elliott 2009]
- large in-frame deletion of SpaT, not translocation is interrupted, but proteolytic cleavage of the leader segment while the precurser resides in the cell wall; Bacillus subtilis [Izaguirre 1997]
- mutant pairs of TAP1/TAP2 with mutation in ABC signature motif, C-loop. Chimera with two canonical C-loops show highest transport activity, chimera with two degenerate C-loops have lowest transport rates. All single mutants and chimera show similar activities in peptide or ATP binding; Homo sapiens [Chen 2004]
- screening of a library of mutants to identify amino acids critical for peptide transport and identification of 35 single point mutations that result in a full or partial loss of transport activity; Escherichia coli [Malle 2011]
- the loss-of-function mutants for haf-4 and haf-9, constructed by RNAi mechanism, exhibit granular defects in late larval and young adult intestinal cells, associated with decreased brood size, prolonged defecation cycle, and slow growth. The intestinal granular phenotype is rescued by the overexpression of the GFP-tagged wild-type protein, but not by the ATP-unbound form of HAF-4, overview; Caenorhabditis elegans [Kawai 2009]
- A123V (partial loss of uptake); Escherichia coli [Malle 2011]
- A264P (partial loss of uptake); Escherichia coli [Malle 2011]
- A285V (complete loss of uptake); Escherichia coli [Malle 2011]
- A303G (partial loss of uptake); Escherichia coli [Malle 2011]
- A68P (complete loss of uptake); Escherichia coli [Malle 2011]
- coreTAP1 (mutant, delta2-122); Homo sapiens [Koch 2006]
- coreTAP2 (mutant, delta2-122); Homo sapiens [Koch 2006]
- Cys-less (mutant for analyzing the interaction and regulatory domains of SecA); Escherichia coli [Mori 2006]
- D209A (a dominant-negative mutant, binds ATP but is unable to hydrolyze it and is inactive in proOmpA translocation. Mutant generates a translocation intermediate of 18 kDa. Further addition of wild-type SecA causes its translocation into either mature OmpA or another intermediate of 28 kDa that can be translocated into mature by a proton motive force. The addition of excess D209N SecA during translocation causes a topology inversion of SecG); Escherichia coli [Morita 2012]
- D209N (mutant of SecA capable of binding, but not hydrolysing ATP); Bacteria [Robson 2007]
- D630M (ATPase activity is 0.6% of wild-type activity); Escherichia coli [Benabdelhak 2005]
- D668E (mutation in the nucleotide-binding domain of TAP1); Homo sapiens [Ernst 2006]
- D668E/Q701H (TAP1 mutant); Homo sapiens [Perria 2006]
- D668E/Q710H (mutation in the nucleotide-binding domain of TAP1); Homo sapiens [Ernst 2006]
- D668N (TAP1 mutant); Homo sapiens [Perria 2006]
- D668N/Q701A (TAP1 mutant); Homo sapiens [Perria 2006]
- DELTAN1-2TAP1 (mutant, delta2-89); Homo sapiens [Koch 2006]
- DELTAN1-2TAP2 (mutant, delta2-44); Homo sapiens [Koch 2006]
- DELTAN1-3TAP1 (mutant, delta2-132); Homo sapiens [Koch 2006]
- DELTAN1TAP1 (mutant, delta2-44); Homo sapiens [Koch 2006]
- DELTAN1TAP2 (mutant, delta2-44); Homo sapiens [Koch 2006]
- E20D (mutant is not affected by the bulk pH in the range tested, no dramatic change in IC50 value for peptides Gly-Lys, beta-Ala-Lys); Escherichia coli [Jensen 2012]
- E20Q (mutant is not affected by the bulk pH in the range tested, no dramatic change in IC50 value for peptides Gly-Lys, beta-Ala-Lys); Escherichia coli [Jensen 2012]
- E210Q (mutant of SecA capable of binding, but not hydrolysing ATP); Bacteria [Robson 2007]
- E388D (increase in IC50 value for peptides Gly-Lys, beta-Ala-Lys, increase in pH-optimum); Escherichia coli [Jensen 2012]
- E388Q (increase in IC50 value for peptides Gly-Lys, beta-Ala-Lys, increase in pH-optimum); Escherichia coli [Jensen 2012]
- E400C (mutant for analyzing the interaction and regulatory domains of SecA); Escherichia coli [Mori 2006]
- E400C/R642C (mutant for analyzing the interaction and regulatory domains of SecA); Escherichia coli [Mori 2006]
- E400R (mutant for analyzing the interaction and regulatory domains of SecA); Escherichia coli [Mori 2006]
- E400R/A628T (mutant for analyzing the interaction and regulatory domains of SecA); Escherichia coli [Mori 2006]
- E400R/E619K (mutant for analyzing the interaction and regulatory domains of SecA); Escherichia coli [Mori 2006]
- E400R/H620P (mutant for analyzing the interaction and regulatory domains of SecA); Escherichia coli [Mori 2006]
- E400R/I627T (mutant for analyzing the interaction and regulatory domains of SecA); Escherichia coli [Mori 2006]
- E400R/L610P (mutant for analyzing the interaction and regulatory domains of SecA); Escherichia coli [Mori 2006]
- E400R/M607T (mutant for analyzing the interaction and regulatory domains of SecA); Escherichia coli [Mori 2006]
- E400R/N629D (mutant for analyzing the interaction and regulatory domains of SecA); Escherichia coli [Mori 2006]
- E485R/E488R/R367E (mutation leads to a closed conformation of the clamp, the C-loop remains inside the clamp); Thermotoga maritima [Chen 2015]
- E56G (complete loss of uptake); Escherichia coli [Malle 2011]
- E599Q (3000fold reduction of ATPase activity compared to wild-type); Saccharomyces cerevisiae [Janas 2003]
- E632D (TAP2 mutant); Homo sapiens [Perria 2006]
- E632D/H661Q (TAP2 mutant); Homo sapiens [Perria 2006]
- E632Q (TAP2 mutant); Homo sapiens [Perria 2006]
- E632Q/H661A (TAP2 mutant); Homo sapiens [Perria 2006]
- E632Q/H662A (TAP2 mutant); Homo sapiens [Perria 2006]
- E635C (mutant for analyzing the interaction and regulatory domains of SecA); Escherichia coli [Mori 2006]
- F197I (change in selectivity); Escherichia coli [Malle 2011]
- F289L (complete loss of uptake); Escherichia coli [Malle 2011]
- F289S (complete loss of uptake); Escherichia coli [Malle 2011]
- F301I (complete loss of uptake); Escherichia coli [Malle 2011]
- G101D (partial loss of uptake); Escherichia coli [Malle 2011]
- G127D (partial loss of uptake); Escherichia coli [Malle 2011]
- G55A (mutation in the potential ATP-binding site in ExeA, decreased rate of aerolysin secretion); Aeromonas hydrophila [Howard 1996]
- G55D (mutation in the potential ATP-binding site in ExeA, decreased rate of aerolysin secretion); Aeromonas hydrophila [Howard 1996]
- G55V (mutation in the potential ATP-binding site in ExeA, decreased rate of aerolysin secretion); Aeromonas hydrophila [Howard 1996]
- G78C (complete loss of uptake); Escherichia coli [Malle 2011]
- G86R (partial loss of uptake); Escherichia coli [Malle 2011]
- H661Q (TAP2 mutant); Homo sapiens [Perria 2006]
- H662A (inactive); Escherichia coli [Zaitseva 2005]
- I100V (no membrane localization); Escherichia coli [Malle 2011]
- I122N (partial loss of uptake); Escherichia coli [Malle 2011]
- I60N (complete loss of uptake); Escherichia coli [Malle 2011]
- Ile3A mutation completely blocks dimerization of SecA in 300 mM KCl buffer; Escherichia coli [Yu 2013]
- K108R (mutant, defective in ATP binding and protein translocation in vitro, as well as biologically inactive in vivo); Escherichia coli [Hou 2008]
- K115A (mutant, substitution of the conserved lysine in the Walker A motif eliminates ATP binding and affects the biological activity); Mycobacterium tuberculosis [Hou 2008]
- K115R (mutant, substitution of the conserved lysine in the Walker A motif eliminates ATP binding and affects the biological activity); Mycobacterium tuberculosis [Hou 2008]
- K274I (change in selectivity); Escherichia coli [Malle 2011]
- K508M (ATPase activity is 1.3% of wild-type activity); Escherichia coli [Benabdelhak 2005]
- K539M (introduction of a Walker A mutation in the haf-4 construct. The mutation in ATP-binding site of HAF-4 inhibits the maturation of granules as dominant-negative effects. The inactive form of HAF-4 does not rescue the phenotype); Caenorhabditis elegans [Kawai 2009]
- K545A/H699A (TAPL double mutant); Homo sapiens [Demirel 2007]
- L136R (complete loss of uptake); Escherichia coli [Malle 2011]
- L137H (no membrane localization); Escherichia coli [Malle 2011]
- L190V (change in selectivity); Escherichia coli [Malle 2011]
- L2A/I3A mutation does not substantially affect SecA dimerization; Escherichia coli [Yu 2013]
- L324V (change in selectivity); Escherichia coli [Malle 2011]
- L98R (complete loss of uptake); Escherichia coli [Malle 2011]
- Leu2A mutation completely blocks dimerization of SecA in 300 mM KCl buffer; Escherichia coli [Yu 2013]
- Leu5A mutation completely blocks dimerization of SecA in 300 mM KCl buffer; Escherichia coli [Yu 2013]
- Leu6A mutation completely blocks dimerization of SecA in 300 mM KCl buffer; Escherichia coli [Yu 2013]
- M154K (change in selectivity); Escherichia coli [Malle 2011]
- M295K (complete loss of uptake); Escherichia coli [Malle 2011]
- N196K (partial loss of uptake); Escherichia coli [Malle 2011]
- N300I (complete loss of uptake); Escherichia coli [Malle 2011]
- N300Y (partial loss of uptake); Escherichia coli [Malle 2011]
- N306I (partial loss of uptake); Escherichia coli [Malle 2011]
- N95 (truncated version of Escherichia coli SecA, the last 70 residues are lacking); Escherichia coli [Or 2007]
- N95CC (two cysteines are introduced into a truncated version of Escherichia coli SecA, at position 636 and 801, the last 70 residues are lacking, mutant is dimeric and fully functional); Escherichia coli [Or 2007]
- P326Q (partial loss of uptake); Escherichia coli [Malle 2011]
- P624C (insoluble mutant protein); Escherichia coli [Benabdelhak 2005]
- P624L (insoluble mutant protein); Escherichia coli [Benabdelhak 2005]
- P624R (insoluble mutant protein); Escherichia coli [Benabdelhak 2005]
- P624S (insoluble mutant protein); Escherichia coli [Benabdelhak 2005]
- PaSecAL43P (mutant); Pseudomonas aeruginosa [Yu 2006]
- PaSecAN236 (N-terminal 236 amino acids of PaSecA); Pseudomonas aeruginosa [Yu 2006]
- Phe10A mutation completely blocks dimerization of SecA in 300 mM KCl buffer; Escherichia coli [Yu 2013]
- Q320L (complete loss of uptake); Escherichia coli [Malle 2011]
- Q710H (mutation in the nucleotide-binding domain of TAP1); Homo sapiens [Ernst 2006]
- R305C (partial loss of uptake); Escherichia coli [Malle 2011]
- R367E (mutation of a conserved residue, results in significant lateral opening of the clamp, which leads to increased dissociation of the substrate); Thermotoga maritima [Chen 2015]
- R400R/M607T (mutant for analyzing the interaction and regulatory domains of SecA); Escherichia coli [Mori 2006]
- R642C (mutant for analyzing the interaction and regulatory domains of SecA); Escherichia coli [Mori 2006]
- R642E (mutant for analyzing the interaction and regulatory domains of SecA); Escherichia coli [Mori 2006]
- R642E/A628T (mutant for analyzing the interaction and regulatory domains of SecA); Escherichia coli [Mori 2006]
- R642E/E619K (mutant for analyzing the interaction and regulatory domains of SecA); Escherichia coli [Mori 2006]
- R642E/H620P (mutant for analyzing the interaction and regulatory domains of SecA); Escherichia coli [Mori 2006]
- R642E/I627T (mutant for analyzing the interaction and regulatory domains of SecA); Escherichia coli [Mori 2006]
- R642E/L610P (mutant for analyzing the interaction and regulatory domains of SecA); Escherichia coli [Mori 2006]
- R642E/M607T (mutant for analyzing the interaction and regulatory domains of SecA); Escherichia coli [Mori 2006]
- R642E/N629D (mutant for analyzing the interaction and regulatory domains of SecA); Escherichia coli [Mori 2006]
- R656C (mutant for analyzing the interaction and regulatory domains of SecA); Escherichia coli [Mori 2006]
- S59P (complete loss of uptake); Escherichia coli [Malle 2011]
- SecA2DELTA1-990 (mutant, cloned into different plamids, construction of different strains); Streptococcus parasanguinis [Chen 2006]
- SecA2DELTA1732-2397 7 (mutant, cloned into different plamids, construction of different strains); Streptococcus parasanguinis [Chen 2006]
- SecA2DELTA1768-2028 (mutant, cloned into different plamids, construction of different strains); Streptococcus parasanguinis [Chen 2006]
- SecA2DELTA991-1749 (mutant, cloned into different plamids, construction of different strains); Streptococcus parasanguinis [Chen 2006]
- SecAA (tandem SecA); Escherichia coli [Wang 2008]
- SecADELTA11/N95 (monomeric SecA derivative mutant, which lacks extreme terminal residues and shows in vitro and in vivo activities); Escherichia coli [Wang 2008]
- T297A (complete loss of uptake); Escherichia coli [Malle 2011]
- TAP2DELTATM1 (mutant, amino acids 2-42 are removed); Rattus norvegicus [Keusekotten 2006]
- TAP2DELTATM2 (mutant, amino acids 2-88 are removed); Rattus norvegicus [Keusekotten 2006]
- TAP2DELTATM3 (mutant, amino acids 2-128 are removed); Rattus norvegicus [Keusekotten 2006]
- TAP2DELTATM4 (mutant, amino acids 2-185 are removed); Rattus norvegicus [Keusekotten 2006]
- TAP2DELTATM5 (mutant, amino acids 2-241 are removed); Rattus norvegicus [Keusekotten 2006]
- V252E (change in selectivity); Escherichia coli [Malle 2011]
- V548A (insoluble mutant protein); Escherichia coli [Benabdelhak 2005]
- V9A/F10A mutation enhances dissociation by 8fold with respect to that of wild-type SecA; Escherichia coli [Yu 2013]
- Val9A mutation completely blocks dimerization of SecA in 300 mM KCl buffer; Escherichia coli [Yu 2013]
- Y477W (KM-value for ATP is 1.75fold higher than wild-type value. kcat for ATP is 4.3fold higher than wild-type value); Escherichia coli [Zaitseva 2005]

Subunits:
- ABC protein HasA and membrane fusion protein HasE; Serratia marcescens [Binet 1997]
- ABC protein HlyB and membrane fusion protein HylD; Escherichia coli [Koronakis 1993, Binet 1997]
- ABC transporter; Bacillus subtilis, Lactococcus lactis, Escherichia coli, Gram-negative bacteria, Aeromonas hydrophila [Klein 1994, Franke 1999, Wandersman 1998, Izaguirre 1997, Rince 1997, Havarstein 1995, Koronakis 1993, Chung 1992, Howard 1996, Binet 1997]
- ExeA, cytoplasmic domain with ATP-binding site; Aeromonas hydrophila [Howard 1996]
- LagD, role concluded from homologies to other ABC transporters; Lactococcus lactis [Havarstein 1995]
- LcnC with one ATP binding domain in its C-terminus; Lactococcus lactis [Franke 1999]
- SpaB, homology to HlyB of Escherichia coli; Bacillus subtilis [Chung 1992]
- SpaT, another ABC transporter encoded in the subtilin operon, role concluded from homologies to other ABC transporters; Bacillus subtilis [Izaguirre 1997]
- TAP1 and TAP 2; Homo sapiens, Rattus norvegicus, Mus sp. [Momburg 1994]
- components involved are SpaF and SpaG, function concluded from similarities with ABC transporters belonging to the HisP subfamily where the ATP binding sites are located in the N-terminal part of the protein; Bacillus subtilis [Klein 1994]
- components involved are encoded by lctF, lctE and lctG, role concluded from homologies to other ABC transporters; Lactococcus lactis [Rince 1997]
- components involved are the membrane fusion protein PrtE, the outer membrane protein PrtF, and the ABC protein PrtD; Dickeya chrysanthemi [Binet 1997]
- components involved are two helper proteins and the ABC protein: membrane fusion protein (MFP), outer membrane protein (OMP), and the ABC protein; Escherichia coli, Gram-negative bacteria [Wandersman 1998, Binet 1997]
- the dimer, crosslinked by disulfide bridges, is inactive, the monomer is active; Escherichia coli [Or 2007]
- dimer; Homo sapiens, Escherichia coli, Bacteria [Herget 2006, Wang 2008, Robson 2007]
- dimer (2 * 102000, gel filtration, furthermore electron paramagnetic resonance spectroscopy used to identify the interactive binding surface of SecA); Escherichia coli [Cooper 2008]
- dimer (2 * 34000, SDS-PAGE); Saccharomyces cerevisiae [Janas 2003]
- dimer (SDS-PAGE (verified by gel filtration)); Escherichia coli [Mao 2009]
- dimer (TtSecA forms parallel (head-to-head) dimers that are reminiscent of open scissors. The dimer interface is abundant in bulky Arg and Lys side-chains from both subunits, which stack on one another to form a basic zipper that is highly conserved); Thermus thermophilus [Vassylyev 2006]
- dimer (chemical cross-linking experiments, dimerization is necessary for the translocation ATPase activity of SecA, monomer-dimer equilibrium is altered in SecA mutants: mutants lacking 2 to 11 residues of the amino terminus of SecA failed to form dimers at 1microM SecA and 300 nM KCl, determination by gel filtration controlling eluate by photodiode array UV/Vis detector, a differential refractometer and a static, multiangle laser light scattering detector); Escherichia coli [Das 2008]
- dimer (covalently dimerized SecA is functional in protein translocation); Escherichia coli [de Keyzer 2005]
- dimer (is the active form of the enzyme. ATP-promoted dimerization of HlyB-nucleotide binding domain might involve formation of two interconvertible forms: a readily dissociable active dimer and a more stable, reversibly inactive form of the dimer); Escherichia coli [Zaitseva 2005]
- dimer (membrane-bound SEcA dimer exists and is required for effective protein translocation); Escherichia coli [Jilaveanu 2005]
- dimer (subunit SecA1 forms homodimers with an apparent dimer dissociation constant of 65 nM at 30 mM KCl, microscale thermophoresis technique. No binding is observed at 300 mM KCl. Heterodimerization of subunit SecA1 and SecA2 is observed with an apparent Kd of 378 nM while the experiment in high salt buffer shows no interaction. SecA1/SecA2 heterodimers have a significantly lower affinity than the SecA1 or SecA2 homodimer); Mycobacterium tuberculosis [Prabudiansyah 2015]
- dimer (subunit SecA1 forms homodimers with an apparent dimer dissociation constant of Kd of 161 nM at 30 mM KCl, and a Kd of 618 nM at 150 mM KCl, microscale thermophoresis technique. No binding is observed at 300 mM KCl. Heterodimerization of subunit SecA1 and SecA2 is observed with an apparent Kd of 378 nM while the experiment in high salt buffer shows no interaction. SecA1/SecA2 heterodimers have a significantly lower affinity than the SecA1 or SecA2 homodimer); Mycobacterium tuberculosis [Prabudiansyah 2015]
- heterodimer (1 * 70000 (TAP1) + 1 * 72000 (TAP2), SDS-PAGE); Rattus norvegicus [Keusekotten 2006]
- heterodimer (TAP1, TAP2); Homo sapiens, Mus musculus [Koch 2006, Ernst 2006, Perria 2006, Papadopoulos 2007, Plewnia 2007]
- homodimer; Pseudomonas aeruginosa [Yu 2006]
- homodimer (2 * 17100, isoform PEPT1, X-ray crystallography); Mus musculus [Beale 2015]
- homodimer (2 * 20100, isoform PEPT2, X-ray crystallography); Rattus norvegicus [Beale 2015]
- homodimer (2 * 70000, SDS-PAGE); Homo sapiens [Demirel 2007]
- homodimer (TAPL forms a homodimer in the membrane and under the solubilized conditions); Homo sapiens, Rattus norvegicus [Ohara 2008]
- homodimer (dissected in TMD0 (residues 1-142), containing a C-terminal myc-tag, and the core complex (residues 143-766), which consists of the cytosolic linker L0. Core-TAPL is essential and sufficient for peptide transport); Homo sapiens [Demirel 2010]
- monomer; Bacteria [Robson 2007]
- monomer (SecA functions as a monomer during protein translocation in vivo); Escherichia coli [Or 2005]
- monomer (X-ray diffraction reveals that the dimeric SecA ATPase dissociates in monomers during protein translocation); Thermotoga maritima, Bacillus subtilis [Zimmer 2008]
- monomer (crystallization data of recombinant nucleotide-binding domain); Escherichia coli [Schmitt 2003]
- monomer (under most conditions, only the monomer form can be detected, indicating that dimers are very unstable. Monomers can interact at least transiently and are the important species during ATP hydrolysis); Escherichia coli [Benabdelhak 2005]
- More residues Leu6, the amino terminus (residues 2 to 11) in the nucleotide binding domain, Phe263 in the preprotein binding domain, and Tyr794 and Arg805 in the intramolecular regulator of the ATPase 1 domain are involved in ecSecA dimerization; Escherichia coli [Yu 2013]

Enzyme: EC 7.4.2.5: bacterial ABC-type protein transporter.

References:
[Klein 1994] Klein, C.; Entian, K.D. Genes involved in self-protection against the lantibiotic subtilin produced by Bacillus subtilis ATCC 6633 (1994), Appl. Environ. Microbiol., 60, 2793-2801.
[Franke 1999] Franke, C.M.; Tiemersma, J.; Venema, G.; Kok, J. Membrane topology of the lactococcal bacteriocin ATP-binding cassette transporter protein LcnC. Involvement of LcnC in lactococcin a maturation (1999), J. Biol. Chem., 274, 8484-8490.
[Wandersman 1998] Wandersman, C. Protein and peptide secretion by ABC exporters (1998), Res. Microbiol., 149, 163-170.
[Izaguirre 1997] Izaguirre, G.; Hansen, J.N. Use of alkaline phosphatase as a reporter polypeptide to study the role of the subtilin leader segment and the SpaT transporter in the posttranslational modifications and secretion of subtilin in Bacillus subtilis 168 (1997), Appl. Environ. Microbiol., 63, 3965-3971.
[Rince 1997] Rince, A.; Dufour, A.; Uguen, P.; Le Pennec, J.P.; Haras, D. Characterization of the lacticin 481 operon: the Lactococcus lactis genes lctF, lctE, and lctG encode a putative ABC transporter involved in bacteriocin immunity (1997), Appl. Environ. Microbiol., 63, 4252-4260.
[Havarstein 1995] Havarstein, L.S.; Diep, D.B.; Nes, I.F. A family of bacteriocin ABC transporters carry out proteolytic processing of their substrates concomitant with export (1995), Mol. Microbiol., 16, 229-240.
[Koronakis 1993] Koronakis, V.; Hughes, C. Bacterial signal peptide-independent protein export: HlyB-directed secretion of hemolysin (1993), Semin. Cell Biol., 4, 7-15.
[Chung 1992] Chung, Y.J.; Steen, M.T.; Hansen, J.N. The subtilin gene of Bacillus subtilis ATCC 6633 is encoded in an operon that contains a homolog of the hemolysin B transport protein (1992), J. Bacteriol., 174, 1417-1422.
[Howard 1996] Howard, S.P.; Meiklejohn, H.G.; Shivak, D.; Jahagirdar, R. A TonB-like protein and a novel membrane protein containing an ATP-binding cassette function together in exotoxin secretion (1996), Mol. Microbiol., 22, 595-604.
[Binet 1997] Binet, R.; Letoffe, S.; Ghigo, J.M.; Delepelaire, P.; Wandersman, C. Protein secretion by Gram-negative bacterial ABC exporters - a review (1997), Gene, 192, 7-11.
[Momburg 1994] Momburg, F.; Roelse, J.; Howard, J.C.; Butcher, G.W.; Hammerling, G.J.; Neefjes, J.J. Selectivity of MHC-encoded peptide transporters from human, mouse and rat (1994), Nature, 367, 648-651.
[Janas 2003] Janas, E.; Hofacker, M.; Chen, M.; Gompf, S.; van der Does, C.; Tampe, R. The ATP hydrolysis cycle of the nucleotide-binding domain of the mitochondrial ATP-binding cassette transporter Mdl1p (2003), J. Biol. Chem., 278, 26862-26869.
[Chen 2004] Chen, M.; Abele, R.; Tampe, R. Functional non-equivalence of ATP-binding cassette signature motifs in the transporter associated with antigen processing (TAP) (2004), J. Biol. Chem., 279, 46073-46081.
[Schmitt 2003] Schmitt, L.; Benabdelhak, H.; Blight, M.; Holland, I.B.; Stubbs, M.T. Crystal structure of the nucleotide-binding domain of the ABC-transporter haemolysinB: Identification of a variable region within ABC helical domains (2003), J. Mol. Biol., 330, 333-342.
[Benabdelhak 2005] Benabdelhak, H.; Schmitt, L.; Horn, C.; Jumel, K.; Blight, M.A.; Holland, I.B. Positive co-operative activity and dimerization of the isolated ABC ATPase domain of HlyB from Escherichia coli (2005), Biochem. J., 386, 489-495.
[Zaitseva 2005] Zaitseva, J.; Jenewein, S.; Wiedenmann, A.; Benabdelhak, H.; Holland, I.B.; Schmitt, L. Functional characterization and ATP-induced dimerization of the isolated ABC-domain of the haemolysin B transporter (2005), Biochemistry, 44, 9680-9690.
[de Keyzer 2005] de Keyzer, J.; van der Sluis, E.O.; Spelbrink, R.E.; Nijstad, N.; de Kruijff, B.; Nouwen, N.; van der Does, C.; Driessen, A.J. Covalently dimerized SecA is functional in protein translocation (2005), J. Biol. Chem., 280, 35255-35260.
[Or 2005] Or, E.; Boyd, D.; Gon, S.; Beckwith, J.; Rapoport, T. The bacterial ATPase SecA functions as a monomer in protein translocation (2005), J. Biol. Chem., 280, 9097-9105.
[Vassylyev 2006] Vassylyev, D.G.; Mori, H.; Vassylyeva, M.N.; Tsukazaki, T.; Kimura, Y.; Tahirov, T.H.; Ito, K. Crystal structure of the translocation ATPase SecA from Thermus thermophilus reveals a parallel, head-to-head dimer (2006), J. Mol. Biol., 364, 248-258.
[Herget 2006] Herget, M.; Tampe, R. Intracellular peptide transporters in human - compartmentalization of the "peptidome" (2006), Pflugers Arch., 453, 591-600.
[Jilaveanu 2005] Jilaveanu, L.B.; Zito, C.R.; Oliver, D. Dimeric SecA is essential for protein translocation (2005), Proc. Natl. Acad. Sci. USA, 102, 7511-7516.
[Koch 2006] Koch, J.; Guntrum, R.; Tampe, R. The first N-terminal transmembrane helix of each subunit of the antigenic peptide transporter TAP is essential for independent tapasin binding (2006), FEBS Lett., 580, 4091-4096.
[Or 2007] Or, E.; Rapoport, T. Cross-linked SecA dimers are not functional in protein translocation (2007), FEBS Lett., 581, 2616-2620.
[Chen 2006] Chen, Q.; Wu, H.; Kumar, R.; Peng, Z.; Fives-Taylor, P.M. SecA2 is distinct from SecA in immunogenic specificity, subcellular distribution and requirement for membrane anchoring in Streptococcus parasanguis (2006), FEMS Microbiol. Lett., 264, 174-181.
[Wang 2008] Wang, H.; Na, B.; Yang, H.; Tai, P.C. Additional in vitro and in vivo evidence for SecA functioning as dimers in the membrane: dissociation into monomers is not essential for protein translocation in Escherichia coli (2008), J. Bacteriol., 190, 1413-1418.
[Hou 2008] Hou, J.M.; DLima, N.G.; Rigel, N.W.; Gibbons, H.S.; McCann, J.R.; Braunstein, M.; Teschke, C.M. ATPase activity of Mycobacterium tuberculosis SecA1 and SecA2 proteins and its importance to SecA2 function in macrophages (2008), J. Bacteriol., 190, 4880-4887.
[Keusekotten 2006] Keusekotten, K.; Leonhardt, R.M.; Ehses, S.; Knittler, M.R. Biogenesis of functional antigenic peptide transporter TAP requires assembly of pre-existing TAP1 with newly synthesized TAP2 (2006), J. Biol. Chem., 281, 17545-17551.
[Ernst 2006] Ernst, R.; Koch, J.; Horn, C.; Tampe, R.; Schmitt, L. Engineering ATPase activity in the isolated ABC cassette of human TAP1 (2006), J. Biol. Chem., 281, 27471-27480.
[Mori 2006] Mori, H.; Ito, K. The long alpha-helix of SecA is important for the ATPase coupling of translocation (2006), J. Biol. Chem., 281, 36249-36256.
[Perria 2006] Perria, C.L.; Rajamanickam, V.; Lapinski, P.E.; Raghavan, M. Catalytic site modifications of TAP1 and TAP2 and their functional consequences (2006), J. Biol. Chem., 281, 39839-39851.
[Demirel 2007] Demirel, O.; Waibler, Z.; Kalinke, U.; Gruenebach, F.; Appel, S.; Brossart, P.; Hasilik, A.; Tampe, R.; Abele, R. Identification of a lysosomal peptide transport system induced during dendritic cell development (2007), J. Biol. Chem., 282, 37836-37843.
[Jilaveanu 2007] Jilaveanu, L.B.; Oliver, D.B. In vivo membrane topology of Escherichia coli SecA ATPase reveals extensive periplasmic exposure of multiple functionally important domains clustering on one face of SecA (2007), J. Biol. Chem., 282, 4661-4668.
[Papadopoulos 2007] Papadopoulos, M.; Momburg, F. Multiple residues in the transmembrane helix and connecting peptide of mouse tapasin stabilize the transporter associated with the antigen-processing TAP2 subunit (2007), J. Biol. Chem., 282, 9401-9410.
[Plewnia 2007] Plewnia, G.; Schulze, K.; Hunte, C.; Tampe, R.; Koch, J. Modulation of the antigenic peptide transporter TAP by recombinant antibodies binding to the last five residues of TAP1 (2007), J. Mol. Biol., 369, 95-107.
[Robson 2007] Robson, A.; Booth, A.E.; Gold, V.A.; Clarke, A.R.; Collinson, I. A large conformational change couples the ATP binding site of SecA to the SecY protein channel (2007), J. Mol. Biol., 374, 965-976.
[Mori Hiroyuk 2006] Mori Hiroyuk, M.H.; Ito Koreak, I.K. Different modes of SecY-SecA interactions revealed by site-directed in vivo photo-cross-linking (2006), Proc. Natl. Acad. Sci. USA, 103, 16159-16164.
[Yu 2006] Yu, L.; Yang, H.; Tai, P.C. Expression and purification of Pseudomonas aeruginosa SecA N-terminal domain: stimulation of ATPase activity of the SecAL43P mutant protein (2006), Protein Expr. Purif., 47, 629-633.
[Caspers 2008] Caspers, M.; Freudl, R. Corynebacterium glutamicum possesses two secA homologous genes that are essential for viability (2008), Arch. Microbiol., 189, 605-610.
[Ohara 2008] Ohara, T.; Ohashi-Kobayashi, A.; Maeda, M. Biochemical characterization of transporter associated with antigen processing (TAP)-like (ABCB9) expressed in insect cells (2008), Biol. Pharm. Bull., 31, 1-5.
[Das 2008] Das, S.; Stivison, E.; Folta-Stogniew, E.; Oliver, D. Reexamination of the role of the amino terminus of SecA in promoting its dimerization and functional state (2008), J. Bacteriol., 190, 7302-7307.
[Bensing 2009] Bensing, B.A.; Sullam, P.M. Characterization of Streptococcus gordonii SecA2 as a paralogue of SecA (2009), J. Bacteriol., 191, 3482-3491.
[Mao 2009] Mao, C.; Hardy, S.J.; Randall, L.L. Maximal efficiency of coupling between ATP hydrolysis and translocation of polypeptides mediated by SecB requires two protomers of SecA (2009), J. Bacteriol., 191, 978-984.
[Rigel 2009] Rigel, N.W.; Gibbons, H.S.; McCann, J.R.; McDonough, J.A.; Kurtz, S.; Braunstein, M. The Accessory SecA2 System of Mycobacteria Requires ATP Binding and the Canonical SecA1 (2009), J. Biol. Chem., 284, 9927-9936.
[Cooper 2008] Cooper, D.B.; Smith, V.F.; Crane, J.M.; Roth, H.C.; Lilly, A.A.; Randall, L.L. SecA, the motor of the secretion machine, binds diverse partners on one interactive surface (2008), J. Mol. Biol., 382, 74-87.
[Kawai 2009] Kawai, H.; Tanji, T.; Shiraishi, H.; Yamada, M.; Iijima, R.; Inoue, T.; Kezuka, Y.; Ohashi, K.; Yoshida, Y.; Tohyama, K.; Gengyo-Ando, K.; Mitani, S.; Arai, H.; Ohashi-Kobayashi, A.; Maeda, M. Normal formation of a subset of intestinal granules in Caenorhabditis elegans requires ABC transporters HAF-4 and HAF-9, which are highly homologous to human lysosomal peptide transporter TAPL (TAP-like) (2009), Mol. Biol. Cell, 20, 2979-2990.
[Elliott 2009] Elliott, A.M.; Al-Hajj, M. ABCB8 mediates doxorubicin resistance in melanoma cells by protecting the mitochondrial genome (2009), Mol. Cancer Res., 7, 79-87.
[Zimmer 2008] Zimmer, J.; Nam, Y.; Rapoport, T.A. Structure of a complex of the ATPase SecA and the protein-translocation channel (2008), Nature, 455, 936-943.
[Erlandson 2008b] Erlandson, K.J.; Miller, S.B.; Nam, Y.; Osborne, A.R.; Zimmer, J.; Rapoport, T.A. A role for the two-helix finger of the SecA ATPase in protein translocation (2008), Nature, 455, 984-987.
[Demirel 2010] Demirel, O.; Bangert, I.; Tampé, R.; Abele, R. Tuning the cellular trafficking of the lysosomal peptide transporter TAPL by its N-terminal domain (2010), Traffic, 11, 383-393.
[Malle 2011] Malle, E.; Zhou, H.; Neuhold, J.; Spitzenberger, B.; Klepsch, F.; Pollak, T.; Bergner, O.; Ecker, G.; Stolt-Bergner, P. Random mutagenesis of the prokaryotic peptide transporter YdgR identifies potential periplasmic gating residues (2011), J. Biol. Chem., 286, 23121-23131.
[Morita 2012] Morita, K.; Tokuda, H.; Nishiyama, K. Multiple SecA molecules drive protein translocation across a single translocon with SecG inversion (2012), J. Biol. Chem., 287, 455-464.
[Ouyang 2010] Ouyang, J.; Cai, Z.; Xia, K.; Wang, Y.; Duan, J.; Zhang, M. Identification and analysis of eight peptide transporter homologs in rice (2010), Plant Sci., 179, 374-382.
[Jensen 2012] Jensen, J.; Ernst, H.; Wang, X.; Hald, H.; Ditta, A.; Ismat, F.; Rahman, M.; Mirza, O. Functional investigation of conserved membrane-embedded glutamate residues in the proton-coupled peptide transporter YjdL (2012), Protein Pept. Lett., 19, 282-287.
[Floyd 2014] Floyd, J.H.; You, Z.; Hsieh, Y.H.; Ma, Y.; Yang, H.; Tai, P.C. The dispensability and requirement of SecA N-terminal aminoacyl residues for complementation, membrane binding, lipid-specific domains and channel activities (2014), Biochem. Biophys. Res. Commun., 453, 138-142.
[Yu 2013] Yu, D.; Wowor, A.J.; Cole, J.L.; Kendall, D.A. Defining the Escherichia coli SecA dimer interface residues through in vivo site-specific photo-cross-linking (2013), J. Bacteriol., 195, 2817-2825.
[Chen 2015] Chen, Y.; Bauer, B.W.; Rapoport, T.A.; Gumbart, J.C. Conformational changes of the clamp of the protein translocation ATPase SecA (2015), J. Mol. Biol., 427, 2348-2359.
[Prabudiansyah 2015] Prabudiansyah, I.; Kusters, I.; Driessen, A.J. In vitro interaction of the housekeeping SecA1 with the accessory SecA2 protein of Mycobacterium tuberculosis (2015), PLoS ONE, 10, e0128788.
[Beale 2015] Beale, J.H.; Parker, J.L.; Samsudin, F.; Barrett, A.L.; Senan, A.; Bird, L.E.; Scott, D.; Owens, R.J.; Sansom, M.S.; Tucker, S.J.; Meredith, D.; Fowler, P.W.; Newstead, S. Crystal structures of the extracellular domain from PepT1 and PepT2 provide novel insights into mammalian peptide transport (2015), Structure, 23, 1889-1899.